Proteasomal ubiquitin-independent protein catabolic process is suggested as a process pathway induced by ICRP-derived exosomes
Putative Wound Healing Induction Functions of Exosomes Isolated from IMMUNEPOTENT CRP. Paola Leonor García Coronado, et al. Int J Mol Sci. 2023 May;24(10). PMC10218804, F6

The proteasomal ubiquitin-independent protein catabolic process is suggested as a process pathway induced by ICRP-derived exosomes. Based on proteins overexpressed in exosomes (target) relative to proteins present in the ICRP (background), 1–100% abundance ratio in a model of Mus musculus (p < 1 × 103 to p < 1 × 105). (a) Shows proteasomal ubiquitin-independent protein catabolic as a biological process. (b) Shows keratin filament as an outstanding cellular component
